CWC21 (SGD:S000002890)
Organism: Saccharomyces cerevisiae S288C
Type: Gene Ontology causal activity model

Annotated activities:
- CWC21 acts in mRNA splicing, via spliceosome [PMID 19789211]
- CWC21 has no recorded molecular function [GO_REF:0000015]
Other statements:
- CWC21 (part of U2-type spliceosomal complex) [PMID 11884590]